Reaction catalysed:
- D-glutamate + O2 + H2O = 2-oxoglutarate + H2O2 + NH4(+)
Rhea reactions: D-glutamate + O2 + H2O = 2-oxoglutarate + H2O2 + NH4(+) (RHEA:10028)

This is EC 1.4.3.7, D-glutamate oxidase.
Other names: D-glutamic oxidase
Class: Oxidoreductases (EC 1.-.-.-) > Acting on the CH-NH2 group of donors (EC 1.4.-.-) > With oxygen as acceptor (EC 1.4.3.-)
